CLCA1
Organism: Homo sapiens

Complexes listed under this subunit:
1. CLCA1 x2 [PDB; PDB:6pyx, PDB:6pyo]